Organism: Homo sapiens
Source: CancerGeneCensus, chr band

Members (5):
- CHIC2, FIP1L1, KDR, KIT, PDGFRA

Category: 4q12